# ATP + GMP <=> 6-(Adenylyl)-5'-guanylate + Diphosphate
KEGG reaction R13693

Equation:
ATP + GMP <=> 6-(Adenylyl)-5'-guanylate + Diphosphate
